Reaction: diphosphate (MNXM11) + abieta-8(14),12-diene (MNXM3205) = (+)-copalyl diphosphate (MNXM738940)
Mass and charge balanced.

The same reaction in each source database:
- KEGG: Copalyl diphosphate <=> Levopimaradiene + Diphosphate
- MetaCyc: (+)-copalyl diphosphate => levopimaradiene + diphosphate
- Rhea: (+)-copalyl diphosphate = abieta-8(14),12-diene + diphosphate
- ModelSEED: Copalyl diphosphate = PPi + H+ + Levopimaradiene

Names: (+)-copalyl-diphosphate diphosphate-lyase [abieta-8(14),12-diene-forming]; copalyl-diphosphate diphosphate-lyase [abieta-8(14),12-diene-forming]; levopimaradiene synthase
EC numbers: 4.2.3.32 (levopimaradiene synthase)
Source identifiers: KEGG R06302, MetaCyc RXN-8511, Rhea 25548, ModelSEED rxn39683
MetaNetX MNXR110122
